[hydroxy(sulfanidyl)sulfanylidene-lambda5-arsanyl]sulfanide (cpd46884) in ModelSEED biochemistry

formula HAsOS3, charge -2, mass 188.109; SMILES O[As](=S)([S-])[S-]; InChIKey HHRBLMVGQRQPML-UHFFFAOYSA-L

MetaCyc CPD-24399

Formed in:
- H+ + H2S + [dihydroxy(sulfanylidene)-lambda5-arsanyl]sulfanide => H2O + [hydroxy(sulfanidyl)sulfanylidene-lambda5-arsanyl]sulfanide (rxn59778)
Consumed in:
- H2S + [hydroxy(sulfanidyl)sulfanylidene-lambda5-arsanyl]sulfanide => H2O + [disulfanidyl(sulfanylidene)-lambda5-arsanyl]sulfanide (rxn60542)